Uncharacterized protein YchH (ychH, b1205, UniProt P0AB49)

Organism: Escherichia coli K-12 MG1655
General function: single-species biofilm formation on inanimate substrate

Gene Ontology
Function: cellular response to cadmium ion; cellular response to hydrogen peroxide; single-species biofilm formation on inanimate substrate